Pathway figure: Mechanism of Action of Therapies Targeting HER2 Signaling Pathway: This figure shows how therapies target HER2 pathways in cancer
Paper: Advances in Molecular Diagnostics and Targeted Therapeutic Approaches in HER-2 Positive Breast Cancer. Basma Albanyahyati, et al. Asian Pac J Cancer Prev. 2025;26(7). PMC12507070, F2
Text mining of the figure suggests these Homo sapiens genes: PTEN, MTOR, IGF1R

Caption: The Mechanism of Action of Therapies Targeting HER2 Signaling Pathway: This figure shows how therapies target HER2 pathways in cancer. It highlights drugs like Neratinib, Pertuzumab, and TDM1, illustrating their mechanisms in inhibiting pathways like PI3K/AKT/mTOR and RAS/RAF/MEK/ERK, leading to reduced cancer cell survival and proliferation
